Organism: Homo sapiens

Complexes listed under this subunit:
1. HT_SC_Cluster118: PGLS, [this subunit] [Compleat]
2. [this subunit] x2 [PDB; PDB:1pl0, PDB:1pkx, PDB:5uz0, PDB:5uy8, PDB:1p4r]

Subunit: ATIC